# Zur regulon

Organism: Marinobacter sp. ELB17
Source: RegPrecise 3
Regulator type: Transcription factor
Regulation mode: repressor
Size: 5 genes in 4 operons
Method: comparative genomics reconstruction; positions are relative to the first gene's start codon

Regulated operons:
- znuA. Site: GCAATGTTATAACATAACGTTCA at -60 (score 5.7). Genes: znuA (MELB17_12891): Zinc ABC transporter, periplasmic-binding protein ZnuA.
- znuA. Site: GTTATGTAATATTATAACATTCT at -68 (score 5.8). Genes: znuA (MELB17_08596): Zinc ABC transporter, periplasmic-binding protein ZnuA.
- znuC-znuB. Site: TGAACGTTATGTTATAACATTGC at -102 (score 5.5). Genes: znuC (MELB17_12886): Zinc ABC transporter, ATP-binding protein ZnuC; znuB (MELB17_12881): Zinc ABC transporter, inner membrane permease protein ZnuB.
- zbp. Site: AAGATGTTATAACATAACTTTAC at -34 (score 5.9). Genes: zbp (MELB17_02870): Predicted zinc-binding protein.

Biological process: Zinc homeostasis
Effector: Zinc ion, (Zn2+)
Regulator family: FUR
Regulator locus tag: MELB17_01720
Regulog: Zur - Oceanospirillales/Alteromonadales
